Organism: Teredinibacter turnerae (strain ATCC 39867 / T7901)

Member: 3-deoxy-manno-octulosonate cytidylyltransferase, gene kdsB (TERTU_2463), UniProt C5BL28, EC 2.7.7.38
  3-deoxy-alpha-D-manno-oct-2-ulosonate + CTP = CMP-3-deoxy-beta-D-manno-octulosonate + diphosphate [RHEA:23448]
  Location: Cytoplasm
  Evidence for the pathway: by sequence model

Pathway: lipopolysaccharide biosynthesis (bacterial outer membrane biogenesis) in Teredinibacter turnerae (strain ATCC 39867 / T7901).
